Pathway figure: Canonical and non-canonical NFKB signaling pathways
Paper: Stress-Dependent NF-κB Signaling in Acute Kidney Injury: Linking Inflammation, Autophagy, and Apoptosis. Dev Kumar, et al. Int J Mol Sci. 2026 Jun;27(11). PMC13256815, F1
Text mining of the figure suggests these Homo sapiens genes: TNF, TRADD, RELB

Caption: Canonical and non-canonical NF-κB signaling pathways. NF-κB activation is initiated by ligand binding to cell-surface receptors, leading to the recruitment of adaptor proteins such as TRADD, TRAF, and RIP. In the canonical pathway, activation of the IKK complex—primarily the IKKβ subunit—results in phosphorylation and proteasomal degradation of IκB, allowing the p65/p50 heterodimer to translocate to the nucleus and regulate target gene expression. In the non-canonical pathway, activation of NF-κB-inducing kinase (NIK) leads to phosphorylation of IKKα homodimers, which in turn phosphorylate p100, promoting its processing into p52 and formation of the RelB/p52 complex. This complex subsequently translocates to the nucleus to regulate gene transcription. Ub, ubiquitination; P, phosphorylation
